A KEGG ortholog group

Pathways
Virion - Ebolavirus, Lyssavirus and Morbillivirus (map03265)

Functional classification
KEGG Orthology (KO) > Brite Hierarchies > Viral protein families > Viral proteins
Viral proteins > -ssRNA viruses > Ebolavirus

This ortholog is Ebolavirus transcriptional activator VP30.
KEGG ortholog K27064
Symbol: VP30

References
Sanchez A et al. Sequence analysis of the Ebola virus genome: organization, genetic elements, and comparison with the genome of Marburg virus. Virus Res 29:215-40 (1993) PMID:8237108
Weik M et al. Ebola virus VP30-mediated transcription is regulated by RNA secondary structure formation. J Virol 76:8532-9 (2002) doi:10.1128/jvi.76.17.8532-8539.2002
